Pathway: glyoxylate cycle
Organism: Acinetobacter calcoaceticus

Class: Carbohydrate metabolism

Sub-pathway: (S)-malate from isocitrate
Step 1 of 2: Isocitrate lyase, gene aceA, UniProt P28467, EC 4.1.3.1
  D-threo-isocitrate = glyoxylate + succinate [RHEA:13245] PMID:1938889
  Cofactors: Mg(2+)
  Regulation: Inhibited by hydroxymalonate, oxalate and itaconate.
  Evidence for the pathway: curator inference (PMID:1938889)
